MNXR195231: laccase

Reaction: 1-naphthol + O2 = Acceptor + 2 H2O
Not balanced or not checked.
Compounds:
- 1-naphthol (MNXM4238; chebi:10319), C10H8O, charge 0, SMILES OC1=C2C=CC=CC2=CC=C1
- O2 (MNXM735438; chebi:15379), O2, charge 0, SMILES O=O
- Acceptor (MNXM8975; keggC:C00028)
- H2O (WATER; mnx:WATER), H2O, charge 0, SMILES [H]O[H]
EC numbers: 1.10.3.2 (laccase)

The same reaction in each source database:
- SABIO-RK 15855: O2 + alpha-Naphthol = 2 H2O + Oxidized donor
